Caption: Proposed major metabolic pathway of Schisantherin A in a rat model.
Paper: Screening and Identification of the Main Metabolites of Schisantherin a In Vivo and In Vitro by Using UHPLC-Q-TOF-MS/MS. Wei Feng, et al. Molecules. 2020 Jan;25(2):258. PMC7024306, F4
Pathway figure: Proposed major metabolic pathway of Schisantherin A in a rat model
